Organism: Ralstonia pickettii (strain 12J)

Sub-pathway: (R)-pantoate from 3-methyl-2-oxobutanoate
Step 1 of 2: 3-methyl-2-oxobutanoate hydroxymethyltransferase, gene panB (Rpic_2865), UniProt B2UBN8, EC 2.1.2.11
  (6R)-5,10-methylene-5,6,7,8-tetrahydrofolate + 3-methyl-2-oxobutanoate + H2O = 2-dehydropantoate + (6S)-5,6,7,8-tetrahydrofolate [RHEA:11824]
  Cofactors: Mg(2+)
  Location: Cytoplasm
  Evidence for the pathway: by sequence model

Sub-pathway: beta-alanine from L-aspartate
Step 1 of 1: Aspartate 1-decarboxylase, gene panD (Rpic_2970), UniProt B2UC88, EC 4.1.1.11
  L-aspartate + H(+) = beta-alanine + CO2 [RHEA:19497]
  Cofactors: pyruvate
  Location: Cytoplasm
  Function: Catalyzes the pyruvoyl-dependent decarboxylation of aspartate to produce beta-alanine.
  Evidence for the pathway: by sequence model

Sub-pathway: (R)-pantothenate from (R)-pantoate and beta-alanine
Step 1 of 1: Pantothenate synthetase, gene panC (Rpic_2600), UniProt B2UA33, EC 6.3.2.1
  (R)-pantoate + beta-alanine + ATP = (R)-pantothenate + AMP + diphosphate + H(+) [RHEA:10912]
  Location: Cytoplasm
  Evidence for the pathway: by sequence model

Pathway: (R)-pantothenate biosynthesis (cofactor biosynthesis) in Ralstonia pickettii (strain 12J).
